Organism: Pseudomonas aeruginosa PAO1
Source: CollecTF

Activated targets (3):
- nfxB (PA4600), transcriptional regulator NfxB: site TGATCTTTTGACAGC at NC_002516.2:5155475-5155489, Consensus search, EMSA, Luciferase reporter assay, PMID 25034696
- lasI (PA1432), acyl-homoserine-lactone synthase: site TGATCTTTTCGGACG at NC_002516.2:1559128-1559142, DNAse footprinting, EMSA, qRT-PCR [RNA], Site directed mutagenesis, PMID 25034696
- exsA (PA1713), exoenzyme S transcriptional regulator ExsA: site TGATTTTCAAAGCCA at NC_002516.2:1857180-1857194, Consensus search, EMSA, Luciferase reporter assay, PMID 25034696

Regulon: VqsM regulon
Regulator gene: Q9I1P2, HTH-type transcriptional regulator VqsM
